dimethomorph
Gallus gallus, Comparative Toxicogenomics Database, MeSH C076154

Interactions in context:
- dimethomorph inhibits the reaction [[6-fluorotestosterone co-treated with Norgestrel] binds to and results in increased activity of AR protein] (PMID 33049310)
- dimethomorph binds to and results in increased activity of ESR1 protein (PMID 33049310)
